ModelSEED biochemistry: compounds

1-(9Z)-octadecenoyl-2-hexadecanoylglycerol (cpd40668): formula C37H70O5, charge 0; SMILES CCCCCCCC/C=C\CCCCCCCC(=O)OCC(CO)OC(=O)CCCCCCCCCCCCCCC; InChIKey DOZKMFVMCATMEH-ZCXUNETKSA-N; synonyms 2-(hexadecanoyloxy)-3-hydroxypropyl (9Z)-octadec-9-enoate; 3-hydroxy-2-(palmitoyloxy)propyl (9Z)-octadec-9-enoate; ChEBI 76065; reaction: 1,2-(9Z-octadecenoyl)-sn-glycero-3-phosphocholine + 2-palmitoylglycerol <=> 1-(9Z)-octadecenoyl-2-hexadecanoylglycerol + (9Z-octadecenoyl)-sn-glycero-3-phosphocholine (rxn50864)
2-[(9Z)-octadecenoylamino]ethyl (9Z)-octadecenoate (cpd40669): formula C38H71NO3, charge 0; SMILES CCCCCCCC/C=C\CCCCCCCC(=O)NCCOC(=O)CCCCCCC/C=C\CCCCCCCC; InChIKey HPOADJBREZVSHW-CLFAGFIQSA-N; synonyms 2-(oleamido)ethyl oleate; 2-(oleoylamino)ethyl oleate; 2-[(9Z)-octadec-9-enoylamino]ethyl (9Z)-octadec-9-enoate; N,O-dioleoyl-2-aminoethanol; N,O-dioleoyl-2-hydroxyethylamine; ChEBI 76068; reaction: 1,2-(9Z-octadecenoyl)-sn-glycero-3-phosphocholine + Oleoylethanolamide <=> 2-[(9Z)-octadecenoylamino]ethyl (9Z)-octadecenoate + (9Z-octadecenoyl)-sn-glycero-3-phosphocholine (rxn50867)
2-[(5Z,8Z,11Z,14Z)-eicosatetraenoylamino]ethyl (9Z)-octadecenoate (cpd40670): formula C40H69NO3, charge 0; SMILES CCCCC/C=C\C/C=C\C/C=C\C/C=C\CCCC(=O)NCCOC(=O)CCCCCCC/C=C\CCCCCCCC; InChIKey IYVTXYPWJWVMDY-JNDMHECXSA-N; synonyms 2-[(5Z,8Z,11Z,14Z)-icosa-5,8,11,14-tetraenoylamino]ethyl (9Z)-octadec-9-enoate; N-arachidonoyl,O-oleoylethanolamine; oleoylanandamide; ChEBI 76070; reaction: Anandamide + 1,2-(9Z-octadecenoyl)-sn-glycero-3-phosphocholine <=> 2-[(5Z,8Z,11Z,14Z)-eicosatetraenoylamino]ethyl (9Z)-octadecenoate + (9Z-octadecenoyl)-sn-glycero-3-phosphocholine (rxn50868)
1-(4Z,7Z,10Z,13Z,16Z,19Z-docosahexaenoyl)-N-(acetyl)-sphing-4-enine (cpd40683): formula C42H69NO4, charge 0; SMILES CC/C=C\C/C=C\C/C=C\C/C=C\C/C=C\C/C=C\CCC(=O)OC[C@H](NC(C)=O)[C@H](O)/C=C/CCCCCCCCCCCCC; InChIKey CBCJAPNRANPOIX-GRUWYVAUSA-N; synonyms (2S,3R,4E)-2-acetamido-3-hydroxyoctadec-4-en-1-yl (4Z,7Z,10Z,13Z,16Z,19Z)-docosa-4,7,10,13,16,19-hexaenoate; 1-22:6(omega-3)-NAS; ChEBI 76087; reaction: N-(acetyl)-sphing-4-enine + 1-hexadecanoyl-2-(4Z,7Z,10Z,13Z,16Z,19Z-docosahexaenoyl)-sn-glycero-3-phosphocholine <=> 1-Palmitoylglycerophosphocholine + 1-(4Z,7Z,10Z,13Z,16Z,19Z-docosahexaenoyl)-N-(acetyl)-sphing-4-enine (rxn50885)
a 1-O-acyl-N-acylsphing-4-enine (cpd40687): formula C20H35NO4R2, charge 0; SMILES *C(=O)N[C@@H](COC(*)=O)[C@H](O)/C=C/CCCCCCCCCCCCC; synonyms 1-O-acylceramide; 1-acyl-N-acylsphingosine; N,O-diacylsphingosine; ceramide 1-carboxylate ester; ChEBI 76222; reaction: an N-acylsphing-4-enine + a 1,2-diacyl-sn-glycero-3-phosphocholine <=> a 1-acyl-sn-glycero-3-phosphocholine + a 1-O-acyl-N-acylsphing-4-enine (rxn51921)
1-O-alkyl-3-acylglycerol (cpd40688): formula C4H6O4R2, charge 0; SMILES *OCC(O)COC(*)=O; synonyms 1-acyl-3-alkylglycerol; 1-acyl-3-alkylglycerols; 1-alkyl-3-acylglycerol; 1-alkyl-3-acylglycerols; ChEBI 76225; reaction: a 1,2-diacyl-sn-glycero-3-phosphocholine + 1-O-alkylglycerol <=> 1-O-alkyl-3-acylglycerol + a monoacyl-sn-glycero-3-phosphocholine (rxn51925)
N-hexanoyl-sphinganine (cpd40689): formula C24H49NO3, charge 0; SMILES CCCCCCCCCCCCCCC[C@@H](O)[C@H](CO)NC(=O)CCCCC; InChIKey VUMHYWBWYSPQMM-XZOQPEGZSA-N; synonyms C6-dihydroceramide; N-[(2S,3R)-1,3-dihydroxyoctadecan-2-yl]hexanamide; N-hexanoyldihydrosphingosine; N-hexanoylsphinganine; ChEBI 76226; reaction: H2O + N-hexanoyl-sphinganine <=> Sphinganine + Hexanoate (rxn50899)
tetradecanedioate (cpd40690): formula C14H24O4, charge -2; SMILES O=C([O-])CCCCCCCCCCCCC(=O)[O-]; InChIKey HQHCYKULIHKCEB-UHFFFAOYSA-L; synonyms 1,12-dodecanedicarboxylic acid; 1,14-tetradecanedioic acid; C14-DCA(2-); dodecamethylenedicarboxylic acid; tetradecane-1,14-dioic acid; tetradecanedioic acid; MetaCyc CPD-23009; ChEBI 76281; reaction: ATP + CoA + tetradecanedioate <=> PPi + AMP + tetradecanedioyl-CoA (rxn51141)
beta-D-glucosyl-N-dodecanoylsphing-4-enine (cpd40691): formula C36H69NO8, charge 0; SMILES CCCCCCCCCCCCC/C=C/[C@@H](O)[C@H](CO[C@@H]1O[C@H](CO)[C@@H](O)[C@H](O)[C@H]1O)NC(=O)CCCCCCCCCCC; InChIKey IYCYEZLMOLRFAN-IUGLYQEMSA-N; synonyms 1-O-beta-D-glucopyranosyl-N-(dodecanoyl)sphingosine; C12 beta-GlcCer; C12-beta-glucosyl ceramide; N-[(2S,3S,4E)-1-(beta-D-glucopyranosyloxy)-3-hydroxyoctadec-4-en-2-yl]dodecanamide; beta-GlcCer (C12); beta-GlcCer (C12:0); ChEBI 76297; reaction: Cholesterol + beta-D-glucosyl-N-dodecanoylsphing-4-enine <=> Cholesteryl-beta-D-glucoside + N-dodecanoylsphing-4-enine (rxn56894)
(23Z,26Z,29Z,32Z)-octatriacontatetraenoyl-CoA (cpd40730): formula C59H98N7O17P3S, charge -4; SMILES CCCCC/C=C\C/C=C\C/C=C\C/C=C\CCCCCCCCCCCCCCCCCCCCCC(=O)SCCNC(=O)CCNC(=O)[C@H](O)C(C)(C)COP(=O)([O-])OP(=O)([O-])OC[C@H]1O[C@@H](n2cnc3c(N)ncnc32)[C@H](O)[C@@H]1OP(=O)([O-])[O-]; InChIKey MPHRLJCMLNJAFD-WMVBGHTASA-J; synonyms (23Z,26Z,29Z,32Z)-octatriacontatetraenoyl-coenzyme A(4-); 3'-phosphonatoadenosine 5'-{3-[(3R)-3-hydroxy-4-({3-[(2-{[(23Z,26Z,29Z,32Z)-octatriaconta-23,26,29,32-tetraenoyl]sulfanyl}ethyl)amino]-3-oxopropyl}amino)-2,2-dimethyl-4-oxobutyl] diphosphate}; C38:4(omega-6)-CoA(4-); ChEBI 76442; reaction: NADPH + H+ + (2E,23Z,26Z,29Z,32Z)-octatriacontapentaenoyl-CoA => NADP + (23Z,26Z,29Z,32Z)-octatriacontatetraenoyl-CoA (rxn50985)
dibutanoylglycerol (cpd40742): formula C7H12O4R2, charge 0; SMILES *OCC(COC(=O)CCC)O*; ChEBI 76478; reaction: H2O + Tributyrin <=> H+ + Butyrate + dibutanoylglycerol (rxn51183)
(23Z,26Z,29Z,32Z,35Z)-octatriacontapentaenoyl-CoA (cpd40746): formula C59H96N7O17P3S, charge -4; SMILES CC/C=C\C/C=C\C/C=C\C/C=C\C/C=C\CCCCCCCCCCCCCCCCCCCCCC(=O)SCCNC(=O)CCNC(=O)[C@H](O)C(C)(C)COP(=O)([O-])OP(=O)([O-])OC[C@H]1O[C@@H](n2cnc3c(N)ncnc32)[C@H](O)[C@@H]1OP(=O)([O-])[O-]; InChIKey RERZAECWBHIRBM-YGXFSRDHSA-J; synonyms (23Z,26Z,29Z,32Z,35Z)-octatriacontapentaenoyl-coenzyme A(4-); 3'-phosphonatoadenosine 5'-{3-[(3R)-3-hydroxy-4-({3-[(2-{[(23Z,26Z,29Z,32Z,35Z)-octatriaconta-23,26,29,32,35-pentaenoyl]sulfanyl}ethyl)amino]-3-oxopropyl}amino)-2,2-dimethyl-4-oxobutyl] diphosphate}; C38:5(omega-3)-CoA(4-); ChEBI 76484; reaction: NADPH + H+ + (2E,23Z,26Z,29Z,32Z,35Z)-octatriacontahexaenoyl-CoA => NADP + (23Z,26Z,29Z,32Z,35Z)-octatriacontapentaenoyl-CoA (rxn51011)
1-butyrylglycerol (cpd40754): formula C7H14O4, charge 0; SMILES CCCC(=O)OCC(O)CO; InChIKey RIEABXYBQSLTFR-UHFFFAOYSA-N; synonyms 1-O-(butyryl)glycerol; 1-mono-n-butyrin; 1-monobutyrin; 2,3-Dihydroxypropylbutyrat; 2,3-dihydroxypropyl butanoate; 2,3-dihydroxypropyl butyrate; 3-butyryloxypropane-1,2-diol; Butyrate de 2,3-dihydroxypropyle; ChEBI 76503; reaction: H2O + 1-butyrylglycerol => H+ + Glycerol + Butyrate (rxn51899)
(18Z,21Z,24Z,27Z,30Z,33Z)-hexatriacontahexaenoyl-CoA (cpd40760): formula C57H90N7O17P3S, charge -4; SMILES CC/C=C\C/C=C\C/C=C\C/C=C\C/C=C\C/C=C\CCCCCCCCCCCCCCCCC(=O)SCCNC(=O)CCNC(=O)[C@H](O)C(C)(C)COP(=O)([O-])OP(=O)([O-])OC[C@H]1O[C@@H](n2cnc3c(N)ncnc32)[C@H](O)[C@@H]1OP(=O)([O-])[O-]; InChIKey YLCNUSFRBOPINH-JSNRCNKJSA-J; synonyms 3'-phosphonatoadenosine 5'-{3-[(3R)-4-({3-[(2-{[(18Z,21Z,24Z,27Z,30Z,33Z)-hexatriaconta-18,21,24,27,30,33-hexaenoyl]sulfanyl}ethyl)amino]-3-oxopropyl}amino)-3-hydroxy-2,2-dimethyl-4-oxobutyl] diphosphate}; C36:6(omega-3)-CoA(4-); ChEBI 76515; reaction: NADPH + H+ + (2E,18Z,21Z,24Z,27Z,30Z,33Z)-hexatriacontaheptaenoyl-CoA => NADP + (18Z,21Z,24Z,27Z,30Z,33Z)-hexatriacontahexaenoyl-CoA (rxn51031)
(13Z)-eicosenoyl-CoA (cpd40766): formula C41H68N7O17P3S, charge -4; SMILES CCCCCC/C=C\CCCCCCCCCCCC(=O)SCCNC(=O)CCNC(=O)[C@H](O)C(C)(C)COP(=O)([O-])OP(=O)([O-])OC[C@H]1O[C@@H](n2cnc3c(N)ncnc32)[C@H](O)[C@@H]1OP(=O)([O-])[O-]; InChIKey UZVWVONIQVFUPF-VNNCJAHTSA-J; synonyms (13Z)-eicosenoyl-coenzyme A(4-); (13Z)-icosenoyl-coenzyme A(4-); 3'-phosphonatoadenosine 5'-{3-[(3R)-3-hydroxy-4-({3-[(2-{[(13Z)-icos-13-enoyl]sulfanyl}ethyl)amino]-3-oxopropyl}amino)-2,2-dimethyl-4-oxobutyl] diphosphate}; C20:1(omega-7)-CoA(4-); ChEBI 76563; reaction: NADPH + H+ + (2E,13Z)-eicosadienoyl-CoA => NADP + (13Z)-eicosenoyl-CoA (rxn51045)
1-organyl-2-lyso-sn-glycero-3-phospholipid (cpd40768): formula C3H6O6PR2, charge -1; SMILES *OC[C@@H](O)COP(=O)([O-])O*; synonyms 1-organyl-sn-glycero-3-phospholipid(1-); a 1-organyl-2-lyso-sn-glycero-3-phospholipid; ChEBI 76590; reaction: 2-Acetyl-1-alkyl-sn-glycero-3-phosphocholine + 1-organyl-2-lyso-sn-glycero-3-phospholipid <=> 1-Alkyl-sn-glycero-3-phosphocholine + 1-organyl-2-acetyl-sn-glycero-3-phospholipid (rxn48661)
1-acyl-2-(9-cyclopronane)-acyl-sn-glycero-3-phospholipid (cpd40770): formula C15H23O8PR3, charge -1; SMILES *OP(=O)([O-])OC[C@@H](COC(*)=O)OC(=O)CCCCCCCC1CC1*; ChEBI 76594; reaction: S-Adenosyl-L-methionine + 1-acyl-2-(9Z)-enoyl-sn-glycero-3-phospholipid <=> S-Adenosyl-homocysteine + H+ + 1-acyl-2-(9-cyclopronane)-acyl-sn-glycero-3-phospholipid (rxn48725)
3-hydroxyoctadecanoate (cpd40771): formula C18H35O3, charge -1; SMILES CCCCCCCCCCCCCCCC(O)CC(=O)[O-]; InChIKey POMQYTSPMKEQNB-UHFFFAOYSA-M; synonyms 3-OH-C18:0(1-); 3-hydroxystearate; beta-hydroxyoctadecanoate; beta-hydroxystearate; ChEBI 76614; reaction: O2 + 3-hydroxyoctadecanoate + reduced [NADPH--hemoprotein reductase] <=> H2O + H+ + 3,18-dihydroxyoctadecanoate + oxidized [NADPH--hemoprotein reductase] (rxn51053)
3,18-dihydroxyoctadecanoate (cpd40772): formula C18H35O4, charge -1; SMILES O=C([O-])CC(O)CCCCCCCCCCCCCCCO; InChIKey WDMZPXGZMRNVCD-UHFFFAOYSA-M; synonyms 3,18-OH-C18:0(1-); 3,18-dihydroxystearate; beta,omega-dihydroxyoctadecanoate; beta,omega-dihydroxystearate; ChEBI 76615; reaction: O2 + 3-hydroxyoctadecanoate + reduced [NADPH--hemoprotein reductase] <=> H2O + H+ + 3,18-dihydroxyoctadecanoate + oxidized [NADPH--hemoprotein reductase] (rxn51053)
3,12-dihydroxydodecanoate (cpd40774): formula C12H23O4, charge -1; SMILES O=C([O-])CC(O)CCCCCCCCCO; InChIKey JGEFOCOPBYAGDE-UHFFFAOYSA-M; synonyms 3,12-OH-C12:0(1-); beta,omega-dihydroxydodecanoate; beta,omega-dihydroxylaurate; ChEBI 76618; reaction: NADPH + O2 + H+ + 3-hydroxydodecanoate => H2O + NADP + 3,12-dihydroxydodecanoate (rxn51054)
an omega-methyl fatty acid (cpd40775): formula C2H4O2R, charge 0; SMILES C*C(=O)O; ChEBI 76619; reaction: O2 + an omega-methyl fatty acid + reduced [NADPH--hemoprotein reductase] <=> H2O + H+ + OMEGA-HYDROXY-FATTY-ACID + oxidized [NADPH--hemoprotein reductase] (rxn50928)
19-hydroxy-(5Z,8Z,11Z,14Z)-eicosatetraenoate (cpd40776): formula C20H31O3, charge -1; SMILES CC(O)CCC/C=C\C/C=C\C/C=C\C/C=C\CCCC(=O)[O-]; InChIKey XFUXZHQUWPFWPR-TWVHMNNTSA-M; synonyms (+/-)19-HETE; (5Z,8Z,11Z,14Z)-19-hydroxyeicosatetraenoate; (5Z,8Z,11Z,14Z)-19-hydroxyicosa-5,8,11,14-tetraenoate; (5Z,8Z,11Z,14Z)-19-hydroxyicosatetraenoate; 19-HETE; 19-OH-C20:4(omega-6)(1-); 19-hydroxy-(5Z,8Z,11Z,14Z)-icosatetraenoate; 19-hydroxyarachidonate; MetaCyc 19-HETE; ChEBI 76627; reaction: O2 + Arachidonate + reduced [NADPH--hemoprotein reductase] <=> H2O + H+ + 19-hydroxy-(5Z,8Z,11Z,14Z)-eicosatetraenoate + oxidized [NADPH--hemoprotein reductase] (rxn51058)
19-hydroxy-(5Z,8Z,11Z,14Z,17Z)-eicosapentaenoate (cpd40779): formula C20H29O3, charge -1; SMILES CC(O)/C=C\C/C=C\C/C=C\C/C=C\C/C=C\CCCC(=O)[O-]; InChIKey SQEKYOLLXDEHLF-LJFNSOSFSA-M; synonyms (+/-)19-HEPE; (5Z,8Z,11Z,14Z,17Z)-19-hydroxyeicosapentaenoate; (5Z,8Z,11Z,14Z,17Z)-19-hydroxyicosa-5,8,11,14,17-pentaenoate; (5Z,8Z,11Z,14Z,17Z)-19-hydroxyicosapentaenoate; 19-HEPE; 19-OH-C20:5(omega-3) (1-); 19-hydroxy-(5Z,8Z,11Z,14Z,17Z)-icosapentaenoate; MetaCyc 19-HEPE; ChEBI 76636; reaction: O2 + Eicosapentaenoic acid + reduced [NADPH--hemoprotein reductase] <=> H2O + H+ + 19-hydroxy-(5Z,8Z,11Z,14Z,17Z)-eicosapentaenoate + oxidized [NADPH--hemoprotein reductase] (rxn51064)